CR8 compound
Rattus norvegicus, Comparative Toxicogenomics Database, MeSH C532131

Interactions in context:
- CR8 compound inhibits the reaction [[sodium arsenite co-treated with lead acetate co-treated with Cadmium Chloride] results in decreased expression of GFAP protein] (PMID 24481447)
- CR8 compound inhibits the reaction [Troglitazone results in decreased expression of GFAP protein] (PMID 24481447)
- CR8 compound analog inhibits the reaction [[sodium arsenite co-treated with Cadmium Chloride co-treated with lead acetate] results in increased expression of PARP1 protein] (PMID 28283887)
- CR8 compound analog inhibits the reaction [[sodium arsenite co-treated with Cadmium Chloride co-treated with lead acetate] results in increased expression of PPARG protein] (PMID 28283887)
- CR8 compound inhibits the reaction [[sodium arsenite co-treated with lead acetate co-treated with Cadmium Chloride] results in increased phosphorylation of PPARG protein] (PMID 24481447)
- CR8 compound inhibits the reaction [Troglitazone results in increased phosphorylation of PPARG protein] (PMID 24481447)
